# Glycerol-3-phosphate acyltransferase (glycerol-3-phosphate acyltransferase 1, GPAT1, UniProt Q9SHJ5)

Organism: Arabidopsis thaliana
EC: 2.3.1.15

## Reactions catalysed
Glycerol 3-phosphate + Long-chain fatty acyl-CoA  => 1-Acyl-sn-glycerol 3-phosphate  + Coenzyme A
Glycerol 3-phosphate + CoA1 => Coenzyme A + LysoPA(16:0/0:0)
Glycerol 3-phosphate + CoA1 => Coenzyme A + LysoPA(18:0/0:0)
Glycerol 3-phosphate + CoA1 => Coenzyme A + LysoPA(18:1(9Z)/0:0)
Glycerol 3-phosphate + CoA1 => Coenzyme A + LysoPA(18:1(11Z)/0:0)
Glycerol 3-phosphate + CoA1 => Coenzyme A + LysoPA(18:2(9Z,12Z)/0:0)
Glycerol 3-phosphate + CoA1 => Coenzyme A + LysoPA(18:3(6Z,9Z,12Z)/0:0)
Glycerol 3-phosphate + CoA1 => Coenzyme A + LysoPA(18:3(9Z,12Z,15Z)/0:0)
Glycerol 3-phosphate + CoA1 => Coenzyme A + LysoPA(20:0/0:0)
Glycerol 3-phosphate + CoA1 => Coenzyme A + LysoPA(20:1(11Z)/0:0)
Glycerol 3-phosphate + CoA1 => Coenzyme A + LysoPA(20:1(13Z)/0:0)
Glycerol 3-phosphate + CoA1 => Coenzyme A + LysoPA(22:0/0:0)
Glycerol 3-phosphate + CoA1 => Coenzyme A + LysoPA(22:1(13Z)/0:0)
Glycerol 3-phosphate + Palmityl-CoA => Coenzyme A + LysoPA(16:0/0:0)
Glycerol 3-phosphate + Stearoyl-CoA => Coenzyme A + LysoPA(18:0/0:0)
Glycerol 3-phosphate + Oleoyl-CoA => Coenzyme A + LysoPA(18:1(9Z)/0:0)
Glycerol 3-phosphate + cis-Vaccenoyl-CoA => Coenzyme A + LysoPA(18:1(11Z)/0:0)
Glycerol 3-phosphate + Linoleoyl-CoA => Coenzyme A + LysoPA(18:2(9Z,12Z)/0:0)
Glycerol 3-phosphate + γ-Linolenoyl-CoA => Coenzyme A + LysoPA(18:3(6Z,9Z,12Z)/0:0)
Glycerol 3-phosphate + α-Linolenoyl-CoA => Coenzyme A + LysoPA(18:3(9Z,12Z,15Z)/0:0)
Glycerol 3-phosphate + Eicosanoyl-CoA => Coenzyme A + LysoPA(20:0/0:0)
Glycerol 3-phosphate + Gondoyl-CoA => Coenzyme A + LysoPA(20:1(11Z)/0:0)
Glycerol 3-phosphate + Paullinoyl-CoA => Coenzyme A + LysoPA(20:1(13Z)/0:0)
Glycerol 3-phosphate + Docosanoyl-CoA => Coenzyme A + LysoPA(22:0/0:0)
Glycerol 3-phosphate + Erucoyl-CoA => Coenzyme A + LysoPA(22:1(13Z)/0:0)
Glycerol 3-phosphate + CoA1 => Coenzyme A + LysoPA(14:0/0:0)

## Function
Glycerol-3-phosphate acyltransferase is a membrane-localized enzyme (possibly the endoplasmic reticulum membrane) that esterifies the acyl-group from acyl-CoA to the sn-1 position of glycerol-3-phosphate. In Arabidopsis thaliana, other glycerol-3-phosphate acyltransferases are encoded by different genes (GPAT1, GPAT2, GPAT3, GPAT4, GPAT5, GPAT6, GPAT7, GPAT8).